Relations of Homo sapiens ACSL3 in Comparative Toxicogenomics Database, through Pathway Commons
This database curates links between chemicals and genes. Its gene-to-gene pairs are inferred by rule, often only because both genes are linked to the same chemical, so the cited papers may not show a direct effect.

ACSL3 has its expression controlled by FGF2 [PMID 37664457].
ACSL3 is affected by 17beta-hydroxy-17-methylestra-4,9,11-trien-3-one [PMID 16751804, 17010675, 17220478]; 17beta-hydroxy-5alpha-androstan-3-one [PMID 29581250]; 2,3,7,8-tetrachlorodibenzodioxine [PMID 19684285, 20005886, 20106945, 21632981, 22539624, 28213091 and 1 more]; 5-aza-2'-deoxycytidine [PMID 19221603]; Bisphenol B [PMID 34186270]; Copper [PMID 20971185]; Cuprizon [PMID 34122009]; FR900359 [PMID 37730182]; GW 4064 [PMID 30611723]; GW 7647 [PMID 30611723]; Resveratrol [PMID 26667767]; acrolein [PMID 32699268]; aflatoxin B1 [PMID 30157460]; alpha-pinene [PMID 32699268]; aristolochic acid A [PMID 33212167]; benzo[a]pyrene [PMID 19221603, 19770486, 20064835, 20106945, 21632981, 22228805 and 1 more]; benzo[a]pyrene diol epoxide I [PMID 19150397]; bisphenol A [PMID 30903817, 31601247, 34186270, 35341816]; bisphenol F [PMID 34186270]; caffeine [PMID 11793227]; calcitriol [PMID 21592394]; capsaicin [PMID 18533110]; carbamazepine [PMID 25979313]; cobalt dichloride [PMID 19376846]; colforsin daropate hydrochloride [PMID 16751804].
ACSL3 is affected by copper(II) oxide [PMID 25470785]; coumestrol [PMID 19167446]; cycloheximide [PMID 19684285]; cyclosporin A [PMID 20106945, 21632981, 25562108]; daidzein [PMID 27424125]; daidzein 7-O-beta-D-glucoside [PMID 27424125]; dicrotophos [PMID 28302478]; ethyl methanesulfonate [PMID 23649840]; fluoxetine [PMID 37386098]; formaldehyde [PMID 23649840]; genistein [PMID 18847459, 27424125]; genistein 7-O-beta-D-glucoside [PMID 27424125]; glycitein [PMID 27424125]; glycitin [PMID 27424125]; graphene oxide [PMID 33221320]; haloperidol [PMID 34122009]; isoflavones [PMID 16365062]; isotretinoin [PMID 20436886]; ivermectin [PMID 32959892]; leflunomide [PMID 28988120]; lipopolysaccharide [PMID 26667767]; methyl methanesulfonate [PMID 23649840]; methylarsonous acid [PMID 23487506]; oleic acid [PMID 30611723]; ozone [PMID 32699268].
ACSL3 is affected by paracetamol [PMID 11793227, 22230336, 25704631, 33387578]; potassium dichromate [PMID 23718831]; quinolin-8-ol [PMID 21632981]; senecionine [PMID 26100227]; sodium arsenite [PMID 28595984, 34032870]; sunitinib [PMID 31533062]; tert-butyl hydroperoxide [PMID 15336504]; testosterone [PMID 21592394, 33359661]; thioacetamide [PMID 11793227, 23411599, 34492290]; trichostatin A [PMID 24935251, 28542535]; urethane [PMID 28818685]; valproic acid [PMID 23527032, 24935251, 25979313, 28001369, 29154799, 29501571]; volatile organic compound [PMID 32699268]; vorinostat [PMID 22083351]; zoledronic acid [PMID 28871336].
ACSL3 is in a complex with NDRG1.